isopenicillin-N N-acyltransferase
EC 2.3.1.164
Class: Transferases > Acyltransferases > Transferring groups other than aminoacyl groups
Systematic name: acyl-CoA:isopenicillin N N-acyltransferase
Also called: acyl-coenzyme A:isopenicillin N acyltransferase; isopenicillin N:acyl-CoA: acyltransferase

Reaction
- phenylacetyl-CoA + isopenicillin N + H2O = CoA + penicillin G + L-2-aminohexanedioate

Reactions in KEGG
- Isopenicillin N + Acyl-CoA + H2O <=> Penicillin + CoA + L-2-Aminoadipate (R06361)
- Isopenicillin N + Phenylacetyl-CoA + H2O <=> Penicillin G + L-2-Aminoadipate + CoA (R04868)

Substrates
- phenylacetyl-CoA; isopenicillin N; H2O

Products
- CoA; penicillin G; L-2-aminohexanedioate

Pathways
- Penicillin and cephalosporin biosynthesis (map00311)
- Metabolic pathways (map01100)
- Biosynthesis of secondary metabolites (map01110)

Comment
- Proceeds by a two stage mechanism via 6-aminopenicillanic acid. Different from EC 3.5.1.11, penicillin amidase.

Orthologs
- isopenicillin-N N-acyltransferase (PENDE, K10852)

History
- EC 2.3.1.164 created 2002

References
- Tobin MB et al. Molecular characterization of the acyl-coenzyme A:isopenicillin N acyltransferase gene (penDE) from Penicillium chrysogenum and Aspergillus nidulans and activity of recombinant enzyme in Escherichia coli. J Bacteriol 172:5908-14 (1990) PMID:2120195
- Aplin RT et al. Investigations into the post-translational modification and mechanism of isopenicillin N:acyl-CoA acyltransferase using electrospray mass spectrometry. Biochem J 294 ( Pt 2):357-63 (1993) PMID:8396910
